MNXR184917: reaction in the MetaNetX namespace

Reaction: S-ubiquitinyl-UCP-E2-L-cysteine + BCCP-monomers = 4 H(+) + an [L-cysteine desulfurase] + N6-monoubiquitinyl-[protein]-L-lysine
Mass and charge balanced.
Compounds:
- S-ubiquitinyl-UCP-E2-L-cysteine (MNXM1091464; seedM:cpd37068), C5H9N2O2S*3, charge 2, SMILES [*][NH2+]CC(=O)SC[C@H]([NH2+][*])C([*])=O
- BCCP-monomers (MNXM16230; seedM:cpd22422), C6H14N2O*2, charge 2, SMILES [*][NH2+][C@@H](CCCC[NH3+])C([*])=O
- H(+) (MNXM1; mnx:PROTON), H, charge 1, SMILES [H+]
- an [L-cysteine desulfurase] (MNXM6308; metacycM:L-Cysteine-Desulfurases), C3H5NOS*2, charge 0, SMILES [*]N[C@@H](CS)C([*])=O
- N6-monoubiquitinyl-[protein]-L-lysine (MNXM6407; chebi:134522), C8H14N3O2*3, charge 0, SMILES [*]NCC(=O)NCCCC[C@H](N[*])C([*])=O
EC numbers: 2.3.2.n

The same reaction in each source database:
- ModelSEED rxn43019: BCCP-monomers + S-ubiquitinyl-UCP-E2-L-cysteine = L-Cysteine-Desulfurases + PROTEIN-N-UBIQUITYL-LYSINE
